Regulation of amacrine cell differentiation enabled by ccdc141 and vstm2l Drer
Organism: Danio rerio
Type: Gene Ontology causal activity model

Activities:
1. activity of ccdc141 [mutant phenotype: PMID 35350973]
   is causally upstream of or within regulation of amacrine cell differentiation [mutant phenotype: PMID 35350973]
2. activity of ccdc141 [mutant phenotype: PMID 35350973]
   is causally upstream of or within swimming [mutant phenotype: PMID 35350973]
3. activity of vstm2lb [mutant phenotype: PMID 35350973]
   is causally upstream of or within regulation of amacrine cell differentiation [mutant phenotype: PMID 35350973]
4. activity of vstm2lb [mutant phenotype: PMID 35350973]
   is causally upstream of or within swimming [mutant phenotype: PMID 35350973]
Other statements:
- ccdc141
- molecular_function
- regulation of amacrine cell differentiation
- swimming
- vstm2lb

Gene products: ccdc141, vstm2lb